5'-deoxynucleotidase
KEGG ortholog K07023
Symbol: YGK1, HDDC2
EC: 3.1.3.89

Reactions catalysed:
  dTMP + H2O <=> Thymidine + Orthophosphate (R01569)
  dCMP + H2O <=> Deoxycytidine + Orthophosphate (R01664)
  dGMP + H2O <=> Deoxyguanosine + Orthophosphate (R01968)
  dAMP + H2O <=> Deoxyadenosine + Orthophosphate (R02088)
  dUMP + H2O <=> Deoxyuridine + Orthophosphate (R02102)
  2'-Deoxyinosine 5'-phosphate + H2O <=> Deoxyinosine + Orthophosphate (R12958)

Pathways:
  Purine metabolism (map00230)
  Pyrimidine metabolism (map00240)
  Metabolic pathways (map01100)
  Nucleotide metabolism (map01232)

Functional classification:
  Enzymes > 3. Hydrolases > 3.1  Acting on ester bonds > 3.1.3  Phosphoric-monoester hydrolases > 3.1.3.89  5'-deoxynucleotidase

Genes in model organisms:
  Homo sapiens (human): HDDC2
  Mus musculus (house mouse): Hddc2
  Drosophila melanogaster (fruit fly): CG11050
  Caenorhabditis elegans (nematode): F45F2.9
  Saccharomyces cerevisiae (budding yeast): YBR242W, YGK1
  Arabidopsis thaliana (thale cress): AT1G26160, AT2G23820
  Rattus norvegicus (rat): Hddc2
  Danio rerio (zebrafish): hddc2
  Schizosaccharomyces pombe (fission yeast): hdd1
  Oryza sativa japonica (Japanese rice): 4326555, 4328498

Cross-references:
  COG: COG1896
  GO: 0002953

References:
  Yang J et al. Structural and biochemical characterization of the yeast HD domain containing protein YGK1 reveals a metal-dependent nucleoside 5'-monophosphatase. Biochem Biophys Res Commun 501:674-681 (2018) doi:10.1016/j.bbrc.2018.05.047
